visceral fat deposits and the metabolic syndrome
Signed pathway graph from BioCarta. Organism: Homo sapiens.
Genes (8): ADIPOQ, HSD11B1, LPL, NR3C1, PPARG, RETN, RXRA, TNF

- Cortisone activates or gives rise to (+) cortisol; Cortisone
- PPAR-gamma/RXR is a complex of Thiazolidinedione drugs, RXRA, PPARG
- PPAR-gamma/RXR represses transcription of (-) HSD11B1
- HSD11B1 activates or gives rise to (+) cortisol
- cortisol activates or gives rise to (+) cortisol
- cortisol/glucocorticoid receptor is a complex of NR3C1, cortisol
- cortisol/glucocorticoid receptor/cortisol/glucocorticoid receptor is a complex of cortisol/glucocorticoid receptor
- cortisol/glucocorticoid receptor/cortisol/glucocorticoid receptor activates or gives rise to (+) cortisol/glucocorticoid receptor/cortisol/glucocorticoid receptor
- cortisol/glucocorticoid receptor/cortisol/glucocorticoid receptor activates transcription of (+) TNF; LPL
- cortisol/glucocorticoid receptor/cortisol/glucocorticoid receptor represses transcription of (-) ADIPOQ; RETN
- LPL activates or gives rise to (+) fatty acid
- Triglycerides activates or gives rise to (+) fatty acid